Possible Homo sapiens genes, matched automatically to the figure's text: TYR

Caption: Tyrosine hydroxylase (TyrH) is a pterin-dependent monooxygenase that catalyzes the hydroxylation of tyrosine to form dihydroxyphenylalanine (DOPA) using a non-heme iron atom in the active site to activate molecular oxygen (). Formation of DOPA is the first and rate-limiting step in the biosynthesis of the catecholamine neurotransmitters dopamine, epinephrine, and norepinephrine. Because of the important physiological role played by TyrH, its activity is regulated at the posttranslational level by phosphorylation of serine residues and by feedback inhibition by catecholamines. The redox state of the iron plays a central role in this regulation, as shown in (, ). For catalysis, the active site iron must be ferrous (); during catalysis it is oxidized to higher levels but returns to the ferrous form by the end of the catalytic cycle (). However, in a side reaction independent of catalysis, oxygen can oxidize the ferrous iron to the inactive ferric form (); the iron must then be reduced back to the ferrous form for DOPA formation to resume. The in vivo reductant for TyrH is unknown, although tetrahydrobiopterin (BH4) has been proposed to be the natural reductant due to its role as substrate for the enzyme (). Oxidation of the ferrous enzyme to the ferric form results in an enzyme with high affinity for catecholamines (). Consequently, if these products of the catecholamine bio-synthetic pathway accumulate in the cell, the ferric enzyme can be trapped as the inactive catecholamine complex. Consistent with such a model, when TyrH is isolated from eukaryotic sources, the protein contains a mixture of catecholamines bound to the ferric iron atom (). To regain activity, this bound catecholamine must be released from TyrH. However, dissociation of dopamine and other catecholamines is extremely slow, such that the inhibition is effectively irreversible (). Phosphorylation of TyrH at Ser40 increases the rate constant for dissociation for dopamine and the other catecholamines by 3 orders of magnitude, effectively relieving the inhibition and forming the free ferric enzyme which can then be reduced to the active ferrous form (, ). A requirement for reductive activation has also been demonstrated for phenylalanine hydroxylase (PheH) (-), but its role in regulation of that enzyme is not clear.
Paper: Reduction and Oxidation of the Active Site Iron in Tyrosine Hydroxylase: Kinetics and Specificity. Patrick A. Frantom, et al. Biochemistry. ;45(7):2372-2379. PMC1945184, Scheme 1
Pathway figure: Tyrosine hydroxylase (TyrH) is a pterin-dependent monooxygenase that catalyzes the hydroxylation of tyrosine to form dihydroxyphenylalanine (DOPA) using a non-heme iron atom in the active site to activate molecular oxygen ()
